Pathway: L-histidine biosynthesis
Organism: Methylibium petroleiphilum (strain ATCC BAA-1232 / LMG 22953 / PM1)

Class: Amino-acid biosynthesis

Sub-pathway: L-histidine from 5-phospho-alpha-D-ribose 1-diphosphate
Step 1 of 9: ATP phosphoribosyltransferase, gene hisG (Mpe_A0830), UniProt A2SE03, EC 2.4.2.17
  1-(5-phospho-beta-D-ribosyl)-ATP + diphosphate = 5-phospho-alpha-D-ribose 1-diphosphate + ATP [RHEA:18473]
  Location: Cytoplasm
  Function: Catalyzes the condensation of ATP and 5-phosphoribose 1-diphosphate to form N'-(5'-phosphoribosyl)-ATP (PR-ATP). Has a crucial role in the pathway because the rate of histidine biosynthesis seems to be controlled primarily by regulation of HisG enzymatic activity.
  Evidence for the pathway: by sequence model
Step 2 of 9: Phosphoribosyl-ATP pyrophosphatase, gene hisE (Mpe_A0838), UniProt A2SE11, EC 3.6.1.31
  1-(5-phospho-beta-D-ribosyl)-ATP + H2O = 1-(5-phospho-beta-D-ribosyl)-5'-AMP + diphosphate + H(+) [RHEA:22828]
  Location: Cytoplasm
  Evidence for the pathway: by sequence model
Step 3 of 9: Phosphoribosyl-AMP cyclohydrolase, gene hisI (Mpe_A0837), UniProt A2SE10, EC 3.5.4.19
  1-(5-phospho-beta-D-ribosyl)-5'-AMP + H2O = 1-(5-phospho-beta-D-ribosyl)-5-[(5-phospho-beta-D-ribosylamino)methylideneamino]imidazole-4-carboxamide [RHEA:20049]
  Cofactors: Mg(2+), Zn(2+)
  Location: Cytoplasm
  Function: Catalyzes the hydrolysis of the adenine ring of phosphoribosyl-AMP.
  Evidence for the pathway: by sequence model
Step 4 of 9: 1-(5-phosphoribosyl)-5-[(5-phosphoribosylamino)methylideneamino] imidazole-4-carboxamide isomerase, gene hisA (Mpe_A0835), UniProt A2SE08, EC 5.3.1.16
  1-(5-phospho-beta-D-ribosyl)-5-[(5-phospho-beta-D-ribosylamino)methylideneamino]imidazole-4-carboxamide = 5-[(5-phospho-1-deoxy-D-ribulos-1-ylimino)methylamino]-1-(5-phospho-beta-D-ribosyl)imidazole-4-carboxamide [RHEA:15469]
  Location: Cytoplasm
  Evidence for the pathway: by sequence model
Step 5 of 9: Imidazole glycerol phosphate synthase subunit HisF, gene hisF (Mpe_A0836), UniProt A2SE09, EC 4.3.2.10
  5-[(5-phospho-1-deoxy-D-ribulos-1-ylimino)methylamino]-1-(5-phospho-beta-D-ribosyl)imidazole-4-carboxamide + L-glutamine = D-erythro-1-(imidazol-4-yl)glycerol 3-phosphate + 5-amino-1-(5-phospho-beta-D-ribosyl)imidazole-4-carboxamide + L-glutamate + H(+) [RHEA:24793]
  Location: Cytoplasm
  Function: IGPS catalyzes the conversion of PRFAR and glutamine to IGP, AICAR and glutamate. The HisF subunit catalyzes the cyclization activity that produces IGP and AICAR from PRFAR using the ammonia provided by the HisH subunit.
  Evidence for the pathway: by sequence model
Step 6 of 9: Imidazoleglycerol-phosphate dehydratase, gene hisB (Mpe_A0833), UniProt A2SE06, EC 4.2.1.19
  D-erythro-1-(imidazol-4-yl)glycerol 3-phosphate = 3-(imidazol-4-yl)-2-oxopropyl phosphate + H2O [RHEA:11040]
  Location: Cytoplasm
  Evidence for the pathway: by sequence model
Step 7 of 9: Histidinol-phosphate aminotransferase, gene hisC (Mpe_A0832), UniProt A2SE05, EC 2.6.1.9
  L-histidinol phosphate + 2-oxoglutarate = 3-(imidazol-4-yl)-2-oxopropyl phosphate + L-glutamate [RHEA:23744]
  Cofactors: pyridoxal 5'-phosphate
  Evidence for the pathway: by sequence model
